Hypoxia-Induced Autophagy Degrades Stromal Lumican into Tumor Microenvironment of Pancreatic Ductal Adenocarcinoma: A Mini-Review
Hypoxia-Induced Autophagy Degrades Stromal Lumican into Tumor Microenvironment of Pancreatic Ductal Adenocarcinoma: A Mini-Review. Bhaswati Sarcar, et al. J Cancer Treatment Diagn. 2019;3(1):22-27. PMC6690605, F1

The PDAC TME is characterized by dense desmoplastic stroma and resultant hypoxia, which also drives angiogenesis, immune suppression, and numerous signaling events that promote cancer progression, metastasis, and poor patient survival.– The influence of hypoxia on stromal composition and secreted extracellular protein such as lumican is not clearly understood. Therefore, in our recent publication, our major focus was to investigate the extent to which hypoxia influences stromal expression and secretion of lumican in PDAC. We observed that hypoxia significantly reduced lumican expression and secretion from pancreatic stellate cells but not cancer cells. Our results revealed that hypoxia stimulates HIF-1α and AMP-regulated protein kinase (AMPK) activation, which leads to autophagy and subsequent reduction in cellular and secreted lumican (). We found that AMPK activation blocked the hypoxia-activated mTOR signaling pathway, which in turn inhibited lumican protein synthesis (). Therefore, the hypoxia-activated cell signaling event reduces the level of lumican production by stellate cells in the ECM of PDAC.

Candidate Mus musculus genes, from OCR of the figure and alias matching: Hif1a, Mtor, tor
